sentrin-specific protease 8
KEGG ortholog K08597
Symbol: SENP8, NEDP1, DEN1
EC: 3.4.22.68

[Functional classification]
* KEGG Orthology (KO) > Brite Hierarchies > Protein families: metabolism > Peptidases and inhibitors
* KEGG Orthology (KO) > Brite Hierarchies > Protein families: genetic information processing > Ubiquitin system
* Enzymes > 3. Hydrolases > 3.4  Acting on peptide bonds (peptidases) > 3.4.22  Cysteine endopeptidases > 3.4.22.68  Ulp1 peptidase
* Peptidases and inhibitors > Cysteine peptidases > Family C48: Ulp1 endopeptidase family
* Ubiquitin system > Deubiquitinating enzyme (DUB) > UBL-specific proteases (ULPs)

[Genes in model organisms]
* Homo sapiens (human): SENP8
* Mus musculus (house mouse): Senp8
* Drosophila melanogaster (fruit fly): CG1503, Den1
* Arabidopsis thaliana (thale cress): AT5G60190
* Rattus norvegicus (rat): Senp8
* Danio rerio (zebrafish): senp8
* Schizosaccharomyces pombe (fission yeast): nep1, nep2
* Oryza sativa japonica (Japanese rice): 4349534, 4351243

[References]
* Mendoza HM et al. NEDP1, a highly conserved cysteine protease that deNEDDylates Cullins. J Biol Chem 278:25637-43 (2003) doi:10.1074/jbc.M212948200
